Organism: Homo sapiens
Source: UniProt family, subfamily

Members (4):
- PRDX1, PRDX2, PRDX3, PRDX4

Category: AhpC/Prx1